Benzo(a)pyrene
Oikopleura dioica, Comparative Toxicogenomics Database, MeSH D001564

Benzo(a)pyrene results in increased expression of mRNA:
- ABCG1, ABHD5, ADGRB3, AFG3L2, AGO1, AGO2, AHSA1, ALK, ALKBH2, ANKRD50, APOD, ATF2, ATF6B, ATP2A1, BTK, CAMKK2, CDIPT, CES2E, CHRNB3, CKS1B, CLDN19, CLOCK, CLTC, CNBP, COG8, COL12A1, COQ5, CPB1, CSNK1A1, CSNK1D, CTNNA1, CTNNB1, CYCS, CYP2R1, CYP3A13, DCPS, DDI2, DDR2, DDX1, DENND4A, DHRS4, DUOXA2, EEA1, EIF4E, ETHE1, F11R, FAF1, GCGR, GCLC, GCLM, GHITM, GLIPR2, GSTA1, HERC4, HMGCR, HNRNPH1, HSD17B6, HSF4, HSPA5, HSPH1, HYOU1, IQGAP, IQGAP1, IQGAP2, ITGB1, ITGB3, JUND, KDR, KIF23, KLHL4, LAMB1, LENG9, LGI1, LRIG2, LRRC57, ME2, MGRN1, MKNK2, MOXD1, MRC1, MRC2, MST1R, MVP, MYBBP1A, NAV3, NFX1, NT5C1B, PAIP1, PDCD6IP, PDXK, PDZK1, PLEC, PPP1R10, RAB11A, REXO4, RLIM, RNF145, RP2, RPS6KA1, RPS6KA2, RRM2, SDHAF2, SEC62, SERINC5, SERPINB3A, SERPINE1, SLC12A2, SLC3A2, SLC6A12, SLC6A13, SLC7A8, SORL1, SP3, SPINT2, SPIRE1, SQOR, STIP1, STX7, TAF5L, TCP11L2, TEAD4, TEP1, TG, TGM1, TMCC3, TMCO4, TRMT61A, TSPAN6, TSTD1, TTC28, TTYH2, TXN1, UBA52, UBC, ULK1, UNC45B, VCP, ZAN, ZMPSTE24, ZNFX1, ZRANB2 (PMID 22300585)

Benzo(a)pyrene results in decreased expression of mRNA:
- ABAT, ADGRA2, ADGRE5, ADGRL1, ADGRL3, ALOX5, ARSA, ARSB, ARSG, ARSI, ASTL, B4GALT1, BCHE, BICC1, BPNT2, CALR, CAR4, CHIA, CHRNA10, CLEC4G, CLIP2, COL14A1, COL24A1, COL4A2, COL6A2, COL6A3, COL6A4, COL6A6, CUBN, CUZD1, DLL1, DMBT1, DNAJC10, DPYS, EFNB2, EFNB3, EGF, FBLN2, FBN1, FCGBP, FOXI2, FUT4, FUT7, FUT9, GAL3ST3, GALNS, GATA3, GP1BA, GPR176, HEMK1, HMBOX1, HPN, HS2ST1, HS3ST3A1, HSD17B14, HSP90B1, IGFALS, INTS6, ITIH1, ITIH3, KCNK4, KLK13, LARP6, MEP1B, NFIX, NRP2, OVCH2, OVOL2, P4HB, PCOLCE2, PCX, PDIA3, PDIA4, PGAP6, PHACTR2, PIM2, PITX2, PKD1L2, PKHD1L1, PLA2G1B, PLA2G2A, PLG, POU3F3, PPIB, PROX1, PRSS3, PRSS30, PRSS41, PTPN9, PXDN, RAP1GAP2, RUNX1, SELE, SELP, SLC1A3, SLC25A21, SOD1, TAGLN3, TDH, TECTA, TLL2, TMPRSS15, TMPRSS5, TMPRSS6, TMPRSS9, TNXB, TUBA1C, UMOD, UPP1, WFIKKN2, WSCD1, ZFP663 (PMID 22300585)

Benzo(a)pyrene affects the expression of mRNA:
- BACH1, GAL3ST1, HMCN1, KIRREL1, XBP1 (PMID 22300585)
